An enzyme

## Reaction
  Hydrolyses single-stranded DNA or mismatched double-stranded DNA and polynucleotides, releasing free uracil

The enzyme described above: uracil-DNA glycosylase
EC 3.2.2.27
Class: Hydrolases > Glycosylases > Hydrolysing N-glycosyl compounds
Systematic name: uracil-DNA deoxyribohydrolase (uracil-releasing)
Also called: UdgB (ambiguous); uracil-DNA N-glycosylase; UDG (ambiguous); uracil DNA glycohydrolase

## Comment
  Uracil-DNA glycosylases are widespread enzymes that are found in all living organisms. EC 3.2.2.27 and double-stranded uracil-DNA glycosylase (EC 3.2.2.28) form a central part of the DNA-repair machinery since they initiate the DNA base-excision repair pathway by hydrolysing the N-glycosidic bond between uracil and the deoxyribose sugar thereby catalysing the removal of mis-incorporated uracil from DNA.

## Orthologs
  Simplexvirus uracil-DNA glycosylase (UL2, K26513)
  uracil-DNA glycosylase (UNG, UDG, K03648): human UNG; budding yeast UNG1; Arabidopsis UNG; E. coli ung
  uracil-DNA glycosylase (udg, K21929)
  Poxviridae uracil-DNA glycosylase (UNG, K25266)

## History
  EC 3.2.2.27 created 2009

## References
  Lee MS et al. Characterization of heat-labile uracil-DNA glycosylase from Psychrobacter sp. HJ147 and its application to the polymerase chain reaction. Biotechnol Appl Biochem 52:167-75 (2009) PMID:18412541
  Kim GA et al. Characterization of cold-active uracil-DNA glycosylase from Bacillus sp. HJ171 and its use for contamination control in PCR. Appl Microbiol Biotechnol 80:785-94 (2008) PMID:18626641
  Parikh SS et al. Lessons learned from structural results on uracil-DNA glycosylase. Mutat Res 460:183-99 (2000) PMID:10946228
  Stivers JT and Drohat AC. Uracil DNA glycosylase: insights from a master catalyst. Arch Biochem Biophys 396:1-9 (2001) PMID:11716455
